Transport, Inner Membrane in Escherichia coli 536 (part 2 of 2)
Subsystem of iECP_1309, a genome-scale metabolic model of Escherichia coli 536. It holds 325 reactions and 230 genes.

168. Hypoxanthine transport (periplasm) (HYXNtpp)
   Hypoxanthine [periplasm] <-> Hypoxanthine [cytosol]

169. KDO(2)-lipid IV A transport via ABC system (periplasm) (K2L4Aabcpp)
   ATP [cytosol] + H2O [cytosol] + KDO(2)-lipid IV(A) [cytosol] -> ADP [cytosol] + H+ [cytosol] + KDO(2)-lipid IV(A) [periplasm] + Phosphate [cytosol]
   Genes: ECP_0925

170. L-idonate transport via proton symport, reversible (periplasm) (IDONt2rpp), EC 3.6.3
   H+ [periplasm] + L-Idonate [periplasm] <-> H+ [cytosol] + L-Idonate [cytosol]
   Genes: ECP_4514

171. L-lactate reversible transport via proton symport (periplasm) (L_LACt2rpp)
   H+ [periplasm] + L-Lactate [periplasm] <-> H+ [cytosol] + L-Lactate [cytosol]
   Genes: ECP_3052

172. L-alanyl-L-glutamate transport in via proton symport (periplasm) (LALALGLUtpp)
   L-alanine-L-glutamate [periplasm] + H+ [periplasm] -> L-alanine-L-glutamate [cytosol] + H+ [cytosol]
   Genes: ECP_1579 or ECP_3586 or ECP_4374 or ECP_0722

173. L-alanyl-D-glutamate transport in via proton symport (periplasm) (LALADGLUtpp)
   L-alanine-D-glutamate [periplasm] + H+ [periplasm] -> L-alanine-D-glutamate [cytosol] + H+ [cytosol]
   Genes: ECP_1579 or ECP_3586 or ECP_4374 or ECP_0722

174. L-leucine transport via ABC system (periplasm) (LEUabcpp)
   ATP [cytosol] + H2O [cytosol] + L-Leucine [periplasm] -> ADP [cytosol] + H+ [cytosol] + L-Leucine [cytosol] + Phosphate [cytosol]
   Genes: (ECP_3547 and ECP_3548 and ECP_3550 and ECP_3553 and ECP_3549) or (ECP_3547 and ECP_3548 and ECP_3550 and ECP_3551 and ECP_3549)

175. L-leucine reversible transport via proton symport (periplasm) (LEUt2rpp)
   H+ [periplasm] + L-Leucine [periplasm] <-> H+ [cytosol] + L-Leucine [cytosol]
   Genes: ECP_0460

176. Lipoate transport via proton symport (periplasm) (LIPOt2pp)
   H+ [periplasm] + Lipoate [periplasm] -> H+ [cytosol] + Lipoate [cytosol]

177. Mannose-6-phosphate transport via phosphate antiport (periplasm) (MAN6Pt6_2pp)
   D-Mannose 6-phosphate [periplasm] + 2 Phosphate [cytosol] -> D-Mannose 6-phosphate [cytosol] + 2 Phosphate [periplasm]
   Genes: ECP_3872

178. L-Lyxose transport via proton symport (periplasm) (LYXt2pp)
   H+ [periplasm] + L-Lyxose [periplasm] -> H+ [cytosol] + L-Lyxose [cytosol]
   Genes: ECP_4117

179. D-mannose transport via PEP:Pyr PTS (periplasm) (MANptspp)
   D-Mannose [periplasm] + Phosphoenolpyruvate [cytosol] -> D-Mannose 6-phosphate [cytosol] + Pyruvate [cytosol]
   Genes: ECP_1760 and ECP_1761 and ECP_1762 and ECP_2439 and ECP_2440

180. D-Malate transport via proton symport (2 H) (periplasm) (MALDt2_2pp)
   2 H+ [periplasm] + D-Malate [periplasm] -> 2 H+ [cytosol] + D-Malate [cytosol]
   Genes: ECP_3628

181. Maltohexaose transport via ABC system (periplasm) (MALTHXabcpp)
   ATP [cytosol] + H2O [cytosol] + Maltohexaose [periplasm] -> ADP [cytosol] + H+ [cytosol] + Maltohexaose [cytosol] + Phosphate [cytosol]
   Genes: ECP_4252 and ECP_4251 and ECP_4250 and ECP_4253

182. Maltopentaose transport via ABC system (periplasm) (MALTPTabcpp)
   ATP [cytosol] + H2O [cytosol] + Maltopentaose [periplasm] -> ADP [cytosol] + H+ [cytosol] + Maltopentaose [cytosol] + Phosphate [cytosol]
   Genes: ECP_4252 and ECP_4251 and ECP_4250 and ECP_4253

183. Maltotriose transport via ABC system (periplasm) (MALTTRabcpp), EC 3.6.3
   ATP [cytosol] + H2O [cytosol] + Maltotriose [periplasm] -> ADP [cytosol] + H+ [cytosol] + Maltotriose [cytosol] + Phosphate [cytosol]
   Genes: ECP_4252 and ECP_4251 and ECP_4250 and ECP_4253

184. Maltotetraose transport via ABC system (periplasm) (MALTTTRabcpp), EC 3.6.3
   ATP [cytosol] + H2O [cytosol] + Maltotetraose [periplasm] -> ADP [cytosol] + H+ [cytosol] + Maltotetraose [cytosol] + Phosphate [cytosol]
   Genes: ECP_4252 and ECP_4251 and ECP_4250 and ECP_4253

185. Maltose transport via ABC system (periplasm) (MALTabcpp), EC 3.6.3.19
   ATP [cytosol] + H2O [cytosol] + Maltose [periplasm] -> ADP [cytosol] + H+ [cytosol] + Maltose [cytosol] + Phosphate [cytosol]
   Genes: ECP_4252 and ECP_4251 and ECP_4250 and ECP_4253

186. Maltose transport via PEP:Pyr PTS (periplasm) (MALTptspp)
   Maltose [periplasm] + Phosphoenolpyruvate [cytosol] -> Maltose 6'-phosphate [cytosol] + Pyruvate [cytosol]
   Genes: ECP_2441 and ECP_1565 and ECP_2439 and ECP_2440

187. Nicotinic acid uptake (periplasm) (NACtpp)
   Nicotinate [periplasm] -> Nicotinate [cytosol]

188. Mannitol transport via PEP:Pyr PTS (periplasm) (MNLptspp)
   D-Mannitol [periplasm] + Phosphoenolpyruvate [cytosol] -> D-Mannitol 1-phosphate [cytosol] + Pyruvate [cytosol]
   Genes: ECP_3697 and ECP_2439 and ECP_2440

189. Manganese (Mn+2) transport in via proton symport (periplasm) (MNt2pp)
   H+ [periplasm] + Manganese [periplasm] -> H+ [cytosol] + Manganese [cytosol]
   Genes: ECP_2417

190. Methanesulfonate transport via ABC system (periplasm) (MSO3abcpp)
   ATP [cytosol] + H2O [cytosol] + Methanesulfonate [periplasm] -> ADP [cytosol] + H+ [cytosol] + Methanesulfonate [cytosol] + Phosphate [cytosol]
   Genes: ECP_0948 and ECP_0945 and ECP_0946

191. NMN permease (periplasm) (NMNPtpp)
   NMN [periplasm] -> NMN [cytosol]
   Genes: ECP_0762

192. NMN transport via NMN glycohydrolase (periplasm) (NMNt7pp), EC 3.2.2.14
   H2O [cytosol] + NMN [periplasm] -> H+ [cytosol] + Nicotinamide [cytosol] + Alpha-D-Ribose 5-phosphate [cytosol]

193. Melibiose transport in via antiport (periplasm) (MELIBt3ipp)
   H+ [periplasm] + Melibiose [cytosol] -> H+ [cytosol] + Melibiose [periplasm]
   Genes: ECP_1511

194. Orotate transport via proton symport (2 H) (periplasm) (OROTt2_2pp)
   2 H+ [periplasm] + Orotate [periplasm] -> 2 H+ [cytosol] + Orotate [cytosol]
   Genes: ECP_3628

195. Phosphatidate transport via ABC system (n-C12:0, periplasm) (PA120abcpp)
   ATP [cytosol] + H2O [cytosol] + 1,2-didodecanoyl-sn-glycerol 3-phosphate [cytosol] -> ADP [cytosol] + H+ [cytosol] + 1,2-didodecanoyl-sn-glycerol 3-phosphate [periplasm] + Phosphate [cytosol]
   Genes: ECP_0925

196. Phosphatidate transport via ABC system (n-C14:0, periplasm) (PA140abcpp)
   ATP [cytosol] + H2O [cytosol] + 1,2-ditetradecanoyl-sn-glycerol 3-phosphate [cytosol] -> ADP [cytosol] + H+ [cytosol] + 1,2-ditetradecanoyl-sn-glycerol 3-phosphate [periplasm] + Phosphate [cytosol]
   Genes: ECP_0925

197. Phosphatidate transport via ABC system (n-C14:1, periplasm) (PA141abcpp)
   ATP [cytosol] + H2O [cytosol] + 1,2-ditetradec-7-enoyl-sn-glycerol 3-phosphate [cytosol] -> ADP [cytosol] + H+ [cytosol] + 1,2-ditetradec-7-enoyl-sn-glycerol 3-phosphate [periplasm] + Phosphate [cytosol]
   Genes: ECP_0925

198. Phosphatidate transport via ABC system (n-C16:0, periplasm) (PA160abcpp)
   ATP [cytosol] + H2O [cytosol] + 1,2-dihexadecanoyl-sn-glycerol 3-phosphate [cytosol] -> ADP [cytosol] + H+ [cytosol] + 1,2-dihexadecanoyl-sn-glycerol 3-phosphate [periplasm] + Phosphate [cytosol]
   Genes: ECP_0925

199. Phosphatidate transport via ABC system (n-C16:1, periplasm) (PA161abcpp)
   ATP [cytosol] + H2O [cytosol] + 1,2-dihexadec-9-enoyl-sn-glycerol 3-phosphate [cytosol] -> ADP [cytosol] + H+ [cytosol] + 1,2-dihexadec-9-enoyl-sn-glycerol 3-phosphate [periplasm] + Phosphate [cytosol]
   Genes: ECP_0925

200. Phosphatidate transport via ABC system (n-C18:0, periplasm) (PA180abcpp)
   ATP [cytosol] + H2O [cytosol] + 1,2-dioctadecanoyl-sn-glycerol 3-phosphate [cytosol] -> ADP [cytosol] + H+ [cytosol] + 1,2-dioctadecanoyl-sn-glycerol 3-phosphate [periplasm] + Phosphate [cytosol]
   Genes: ECP_0925

201. Phosphatidate transport via ABC system (n-C18:1, periplasm) (PA181abcpp)
   ATP [cytosol] + H2O [cytosol] + 1,2-dioctadec-11-enoyl-sn-glycerol 3-phosphate [cytosol] -> ADP [cytosol] + H+ [cytosol] + 1,2-dioctadec-11-enoyl-sn-glycerol 3-phosphate [periplasm] + Phosphate [cytosol]
   Genes: ECP_0925

202. Phenylacetaldehyde reversible transport via proton symport (periplasm) (PACALDt2rpp)
   H+ [periplasm] + Phenylacetaldehyde [periplasm] <-> H+ [cytosol] + Phenylacetaldehyde [cytosol]

203. Methanol reversible transport via diffusion (periplasm) (MEOHtrpp)
   Methanol [periplasm] <-> Methanol [cytosol]
   Genes: none (spontaneous)

204. Phosphatidylglycerophosphate transport via ABC system (n-C18:0, periplasm) (PGP180abcpp)
   ATP [cytosol] + H2O [cytosol] + Phosphatidylglycerophosphate (dioctadecanoyl, n-C18:0) [cytosol] -> ADP [cytosol] + H+ [cytosol] + Phosphatidylglycerophosphate (dioctadecanoyl, n-C18:0) [periplasm] + Phosphate [cytosol]
   Genes: ECP_0925

205. Phosphatidylglycerophosphate transport via ABC system (n-C18:1, periplasm) (PGP181abcpp)
   ATP [cytosol] + H2O [cytosol] + Phosphatidylglycerophosphate (dioctadec-11-enoyl, n-C18:1) [cytosol] -> ADP [cytosol] + H+ [cytosol] + Phosphatidylglycerophosphate (dioctadec-11-enoyl, n-C18:1) [periplasm] + Phosphate [cytosol]
   Genes: ECP_0925

206. D-methionine transport via ABC system (periplasm) (METDabcpp)
   ATP [cytosol] + H2O [cytosol] + D-Methionine [periplasm] -> ADP [cytosol] + H+ [cytosol] + D-Methionine [cytosol] + Phosphate [cytosol]
   Genes: ECP_0208 and ECP_0209 and ECP_0207

207. Phosphatidylethanolamine transport via ABC system (n-C12:0, periplasm) (PE120abcpp)
   ATP [cytosol] + H2O [cytosol] + Phosphatidylethanolamine (didodecanoyl, n-C12:0) [cytosol] -> ADP [cytosol] + H+ [cytosol] + Phosphatidylethanolamine (didodecanoyl, n-C12:0) [periplasm] + Phosphate [cytosol]
   Genes: ECP_0925

208. Protoheme transport via ABC system (periplasm) (PHEMEabcpp), EC 3.6.3.41
   ATP [cytosol] + H2O [cytosol] + Protoheme [cytosol] -> ADP [cytosol] + H+ [cytosol] + Protoheme [periplasm] + Phosphate [cytosol]
   Genes: ECP_2242 and ECP_2241 and ccmC and ECP_2238 and ECP_2237

209. Phosphatidylethanolamine transport via ABC system (n-C14:0, periplasm) (PE140abcpp)
   ATP [cytosol] + H2O [cytosol] + Phosphatidylethanolamine (ditetradecanoyl, n-C14:0) [cytosol] -> ADP [cytosol] + H+ [cytosol] + Phosphatidylethanolamine (ditetradecanoyl, n-C14:0) [periplasm] + Phosphate [cytosol]
   Genes: ECP_0925

210. Phosphatidylethanolamine transport via ABC system (n-C14:1, periplasm) (PE141abcpp)
   ATP [cytosol] + H2O [cytosol] + Phosphatidylethanolamine (ditetradec-7-enoyl, n-C14:1) [cytosol] -> ADP [cytosol] + H+ [cytosol] + Phosphatidylethanolamine (ditetradec-7-enoyl, n-C14:1) [periplasm] + Phosphate [cytosol]
   Genes: ECP_0925

211. Phosphatidylethanolamine transport via ABC system (n-C16:0, periplasm) (PE160abcpp)
   ATP [cytosol] + H2O [cytosol] + Phosphatidylethanolamine (dihexadecanoyl, n-C16:0) [cytosol] -> ADP [cytosol] + H+ [cytosol] + Phosphatidylethanolamine (dihexadecanoyl, n-C16:0) [periplasm] + Phosphate [cytosol]
   Genes: ECP_0925

212. Phosphatidylethanolamine transport via ABC system (n-C16:1, periplasm) (PE161abcpp)
   ATP [cytosol] + H2O [cytosol] + Phosphatidylethanolamine (dihexadec-9enoyl, n-C16:1) [cytosol] -> ADP [cytosol] + H+ [cytosol] + Phosphatidylethanolamine (dihexadec-9enoyl, n-C16:1) [periplasm] + Phosphate [cytosol]
   Genes: ECP_0925

213. Phosphatidylethanolamine transport via ABC system (n-C18:0, periplasm) (PE180abcpp)
   ATP [cytosol] + H2O [cytosol] + Phosphatidylethanolamine (dioctadecanoyl, n-C18:0) [cytosol] -> ADP [cytosol] + H+ [cytosol] + Phosphatidylethanolamine (dioctadecanoyl, n-C18:0) [periplasm] + Phosphate [cytosol]
   Genes: ECP_0925

214. Phosphatidylethanolamine transport via ABC system (n-C18:1, periplasm) (PE181abcpp)
   ATP [cytosol] + H2O [cytosol] + Phosphatidylethanolamine (dioctadec-11-enoyl, n-C18:1) [cytosol] -> ADP [cytosol] + H+ [cytosol] + Phosphatidylethanolamine (dioctadec-11-enoyl, n-C18:1) [periplasm] + Phosphate [cytosol]
   Genes: ECP_0925

215. L-phenylalanine reversible transport via proton symport (periplasm) (PHEt2rpp)
   H+ [periplasm] + L-Phenylalanine [periplasm] <-> H+ [cytosol] + L-Phenylalanine [cytosol]
   Genes: ECP_1472 or ECP_0112 or ECP_0607

216. L-methionine S-oxide transport via ABC system (periplasm) (METSOX1abcpp)
   ATP [cytosol] + H2O [cytosol] + L-Methionine Sulfoxide [periplasm] -> ADP [cytosol] + H+ [cytosol] + L-Methionine Sulfoxide [cytosol] + Phosphate [cytosol]

217. Phosphatidylglycerol transport via ABC system (n-C12:0, periplasm) (PG120abcpp)
   ATP [cytosol] + H2O [cytosol] + Phosphatidylglycerol (didodecanoyl, n-C12:0) [cytosol] -> ADP [cytosol] + H+ [cytosol] + Phosphatidylglycerol (didodecanoyl, n-C12:0) [periplasm] + Phosphate [cytosol]
   Genes: ECP_0925

218. Phosphatidylglycerol transport via ABC system (n-C14:0, periplasm) (PG140abcpp)
   ATP [cytosol] + H2O [cytosol] + Phosphatidylglycerol (ditetradecanoyl, n-C14:0) [cytosol] -> ADP [cytosol] + H+ [cytosol] + Phosphatidylglycerol (ditetradecanoyl, n-C14:0) [periplasm] + Phosphate [cytosol]
   Genes: ECP_0925

219. Phosphatidylglycerol transport via ABC system (n-C14:1, periplasm) (PG141abcpp)
   ATP [cytosol] + H2O [cytosol] + Phosphatidylglycerol (ditetradec-7-enoyl, n-C14:1) [cytosol] -> ADP [cytosol] + H+ [cytosol] + Phosphatidylglycerol (ditetradec-7-enoyl, n-C14:1) [periplasm] + Phosphate [cytosol]
   Genes: ECP_0925

220. Phosphatidylglycerol transport via ABC system (n-C16:0, periplasm) (PG160abcpp)
   ATP [cytosol] + H2O [cytosol] + Phosphatidylglycerol (dihexadecanoyl, n-C16:0) [cytosol] -> ADP [cytosol] + H+ [cytosol] + Phosphatidylglycerol (dihexadecanoyl, n-C16:0) [periplasm] + Phosphate [cytosol]
   Genes: ECP_0925

221. Phosphatidylglycerol transport via ABC system (n-C16:1, periplasm) (PG161abcpp)
   ATP [cytosol] + H2O [cytosol] + Phosphatidylglycerol (dihexadec-9-enoyl, n-C16:1) [cytosol] -> ADP [cytosol] + H+ [cytosol] + Phosphatidylglycerol (dihexadec-9-enoyl, n-C16:1) [periplasm] + Phosphate [cytosol]
   Genes: ECP_0925

222. Phosphatidylglycerol transport via ABC system (n-C18:0, periplasm) (PG180abcpp)
   ATP [cytosol] + H2O [cytosol] + Phosphatidylglycerol (dioctadecanoyl, n-C18:0) [cytosol] -> ADP [cytosol] + H+ [cytosol] + Phosphatidylglycerol (dioctadecanoyl, n-C18:0) [periplasm] + Phosphate [cytosol]
   Genes: ECP_0925

223. L-methionine R-oxide transport via ABC system (periplasm) (METSOX2abcpp)
   ATP [cytosol] + H2O [cytosol] + L-methionine-R-sulfoxide [periplasm] -> ADP [cytosol] + H+ [cytosol] + L-methionine-R-sulfoxide [cytosol] + Phosphate [cytosol]

224. Phosphatidylglycerol transport via ABC system (n-C18:1, periplasm) (PG181abcpp)
   ATP [cytosol] + H2O [cytosol] + Phosphatidylglycerol (dioctadec-11-enoyl, n-C18:1) [cytosol] -> ADP [cytosol] + H+ [cytosol] + Phosphatidylglycerol (dioctadec-11-enoyl, n-C18:1) [periplasm] + Phosphate [cytosol]
   Genes: ECP_0925

225. Phosphatidylglycerophosphate transport via ABC system (n-C12:0, periplasm) (PGP120abcpp)
   ATP [cytosol] + H2O [cytosol] + Phosphatidylglycerophosphate (didodecanoyl, n-C12:0) [cytosol] -> ADP [cytosol] + H+ [cytosol] + Phosphatidylglycerophosphate (didodecanoyl, n-C12:0) [periplasm] + Phosphate [cytosol]
   Genes: ECP_0925

226. Phosphatidylglycerophosphate transport via ABC system (n-C14:0, periplasm) (PGP140abcpp)
   ATP [cytosol] + H2O [cytosol] + Phosphatidylglycerophosphate (ditetradecanoyl, n-C14:0) [cytosol] -> ADP [cytosol] + H+ [cytosol] + Phosphatidylglycerophosphate (ditetradecanoyl, n-C14:0) [periplasm] + Phosphate [cytosol]
   Genes: ECP_0925

227. Phosphatidylglycerophosphate transport via ABC system (n-C14:1, periplasm) (PGP141abcpp)
   ATP [cytosol] + H2O [cytosol] + Phosphatidylglycerophosphate (ditetradec-7-enoyl, n-C14:1) [cytosol] -> ADP [cytosol] + H+ [cytosol] + Phosphatidylglycerophosphate (ditetradec-7-enoyl, n-C14:1) [periplasm] + Phosphate [cytosol]
   Genes: ECP_0925

228. Phosphatidylglycerophosphate transport via ABC system (n-C16:0, periplasm) (PGP160abcpp)
   ATP [cytosol] + H2O [cytosol] + Phosphatidylglycerophosphate (dihexadecanoyl, n-C16:0) [cytosol] -> ADP [cytosol] + H+ [cytosol] + Phosphatidylglycerophosphate (dihexadecanoyl, n-C16:0) [periplasm] + Phosphate [cytosol]
   Genes: ECP_0925

229. Phosphatidylglycerophosphate transport via ABC system (n-C16:1, periplasm) (PGP161abcpp)
   ATP [cytosol] + H2O [cytosol] + Phosphatidylglycerophosphate (dihexadec-9-enoyl, n-C16:1) [cytosol] -> ADP [cytosol] + H+ [cytosol] + Phosphatidylglycerophosphate (dihexadec-9-enoyl, n-C16:1) [periplasm] + Phosphate [cytosol]
   Genes: ECP_0925

230. L-methionine transport via ABC system (periplasm) (METabcpp)
   ATP [cytosol] + H2O [cytosol] + L-Methionine [periplasm] -> ADP [cytosol] + H+ [cytosol] + L-Methionine [cytosol] + Phosphate [cytosol]
   Genes: ECP_0208 and ECP_0209 and ECP_0207

231. L-proline transport via ABC system (periplasm) (PROabcpp)
   ATP [cytosol] + H2O [cytosol] + L-Proline [periplasm] -> ADP [cytosol] + H+ [cytosol] + Phosphate [cytosol] + L-Proline [cytosol]
   Genes: ECP_2643 and ECP_2644 and ECP_2645

232. L-proline reversible transport via proton symport (periplasm) (PROt2rpp)
   H+ [periplasm] + L-Proline [periplasm] <-> H+ [cytosol] + L-Proline [cytosol]
   Genes: ECP_4354

233. Na+/Proline-L symporter (periplasm) (PROt4pp)
   Sodium [periplasm] + L-Proline [periplasm] -> Sodium [cytosol] + L-Proline [cytosol]
   Genes: ECP_1015

234. Pantothenate sodium symporter (periplasm) (PNTOt4pp)
   Sodium [periplasm] + (R)-Pantothenate [periplasm] -> Sodium [cytosol] + (R)-Pantothenate [cytosol]
   Genes: ECP_3351

235. Propanal transport via channel (periplasm) (PPALtpp)
   Propanal [cytosol] <-> Propanal [periplasm]

236. Na+/Propionate symporter (periplasm) (PPAt4pp)
   Sodium [periplasm] + Propionate (n-C3:0) [periplasm] -> Sodium [cytosol] + Propionate (n-C3:0) [cytosol]
   Genes: ECP_1015

237. Putrescine transport via ABC system (periplasm) (PTRCabcpp), EC 3.6.3.31
   ATP [cytosol] + H2O [cytosol] + Putrescine [periplasm] -> ADP [cytosol] + H+ [cytosol] + Phosphate [cytosol] + Putrescine [cytosol]
   Genes: (ECP_0868 and ECP_0869 and ECP_0870 and ECP_0871) or (ECP_1120 and ECP_1119 and ECP_1118 and ECP_1117) or (ECP_1442 and ECP_1443 and ECP_1444 and ECP_1445)

238. Putrescine/ornithine antiporter (periplasm) (PTRCORNt7pp)
   Ornithine [cytosol] + Putrescine [periplasm] <-> Ornithine [periplasm] + Putrescine [cytosol]
   Genes: ECP_0710

239. Arginine/ornithine antiporter (periplasm) (ARGORNt7pp)
   L-Arginine [periplasm] + Ornithine [cytosol] <-> L-Arginine [cytosol] + Ornithine [periplasm]
   Genes: ECP_1549

240. Arginine/agmatine antiport (periplasm) (ARGAGMt7pp)
   Agmatine [cytosol] + L-Arginine [periplasm] <-> Agmatine [periplasm] + L-Arginine [cytosol]
   Genes: ECP_4358

241. L-arginine transport out via proton antiport (cytoplasm to periplasm) (ARGt3pp)
   L-Arginine [cytosol] + H+ [periplasm] -> L-Arginine [periplasm] + H+ [cytosol]
   Genes: ECP_2912

242. L-arginine transport via ABC system (periplasm) (ARGabcpp), EC 3.6.3.21
   L-Arginine [periplasm] + ATP [cytosol] + H2O [cytosol] -> ADP [cytosol] + L-Arginine [cytosol] + H+ [cytosol] + Phosphate [cytosol]
   Genes: (ECP_2349 and ECP_2346 and ECP_2345 and ECP_2347) or (ECP_0878 and artJ and ECP_0876 and ECP_0879 and ECP_0877)

243. Ornithine transport via ABC system (periplasm) (ORNabcpp), EC 3.6.3.21
   ATP [cytosol] + H2O [cytosol] + Ornithine [periplasm] -> ADP [cytosol] + H+ [cytosol] + Ornithine [cytosol] + Phosphate [cytosol]
   Genes: ECP_2349 and ECP_2346 and ECP_2345 and ECP_2347

244. Putrescine transport in via proton symport (PTRCt2pp)
   H+ [periplasm] + Putrescine [periplasm] -> H+ [cytosol] + Putrescine [cytosol]
   Genes: ECP_0710

245. 3-phenylpropionate transport via proton symport, reversible (periplasm) (PPPNt2rpp)
   H+ [periplasm] + Phenylpropanoate [periplasm] <-> H+ [cytosol] + Phenylpropanoate [cytosol]
   Genes: ECP_2541

246. Pyridoxamine import (PYDAMtpp)
   Pyridoxamine [periplasm] -> Pyridoxamine [cytosol]

247. Pyridoxine import (PYDXNtpp)
   Pyridoxine [periplasm] -> Pyridoxine [cytosol]

248. Pyridoxal import (PYDXtpp)
   Pyridoxal [periplasm] -> Pyridoxal [cytosol]

249. Quinate transport (periplasm) (QUIN2tpp)
   Quinate [periplasm] <-> Quinate [cytosol]

250. L-Prolinylglycine (Pro-Gly) transport via ABC system (periplasm) (PROGLYabcpp)
   ATP [cytosol] + H2O [cytosol] + L-Prolinylglycine [periplasm] -> ADP [cytosol] + H+ [cytosol] + Phosphate [cytosol] + L-Prolinylglycine [cytosol]
   Genes: ECP_3646 and ECP_3644 and ECP_3643 and ECP_3642 and ECP_3641

251. D-sorbitol transport via PEP:Pyr PTS (periplasm) (SBTptspp)
   Phosphoenolpyruvate [cytosol] + D-Sorbitol [periplasm] -> Pyruvate [cytosol] + D-Sorbitol 6-phosphate [cytosol]
   Genes: ECP_2439 and ECP_2440 and ECP_2662 and ECP_2664 and ECP_2663

252. L-serine reversible transport via proton symport (periplasm) (SERt2rpp)
   H+ [periplasm] + L-Serine [periplasm] <-> H+ [cytosol] + L-Serine [cytosol]
   Genes: ECP_2778 or ECP_3209

253. L-serine via sodium symport (periplasm) (SERt4pp)
   Sodium [periplasm] + L-Serine [periplasm] -> Sodium [cytosol] + L-Serine [cytosol]
   Genes: ECP_3180

254. Sucrose transport via PEP:Pyr  (periplasm) (SUCptspp)
   Phosphoenolpyruvate [cytosol] + Sucrose [periplasm] -> Pyruvate [cytosol] + Sucrose 6-phosphate [cytosol]
   Genes: ECP_2441 and ECP_2451 and ECP_2439 and ECP_2440

255. Sulfoacetate transport via ABC system (periplasm) (SULFACabcpp)
   ATP [cytosol] + H2O [cytosol] + Sulfoacetate [periplasm] -> ADP [cytosol] + H+ [cytosol] + Phosphate [cytosol] + Sulfoacetate [cytosol]
   Genes: ECP_0948 and ECP_0945 and ECP_0946

256. Shikimate transport in via proton symport (periplasm) (SKMt2pp)
   H+ [periplasm] + Shikimate [periplasm] -> H+ [cytosol] + Shikimate [cytosol]
   Genes: ECP_1954

257. D-tartrate transport via proton symport (3 H) (periplasm) (TARTt2_3pp)
   3 H+ [periplasm] + D-tartrate [periplasm] -> 3 H+ [cytosol] + D-tartrate [cytosol]
   Genes: ECP_4365

258. Taurine transport via ABC system (periplasm) (TAURabcpp), EC 3.6.3.36
   ATP [cytosol] + H2O [cytosol] + Taurine [periplasm] -> ADP [cytosol] + H+ [cytosol] + Phosphate [cytosol] + Taurine [cytosol]
   Genes: tauA and ECP_0429 and ECP_0430

259. Thymidine transport in via proton symport (periplasm) (THMDt2pp_copy1)
   H+ [periplasm] + Thymidine [periplasm] -> H+ [cytosol] + Thymidine [cytosol]
   Genes: ECP_2418 or ECP_2958

260. Thymidine transport in via proton symport (periplasm) (THMDt2pp_copy2)
   H+ [periplasm] + Thymidine [periplasm] <-> H+ [cytosol] + Thymidine [cytosol]
   Genes: ECP_2429

261. Thiol:disulfide reductase (DsbC) (TDSR1)
   Protein disulfide isomerase II (oxidized) [periplasm] + Fused thiol:disulfide interchange protein (reduced) [cytosol] -> Protein disulfide isomerase II (reduced) [periplasm] + Fused thiol:disulfide interchange protein (oxidized) [cytosol]
   Genes: ECP_2886 and ECP_4380

262. Thiol:disulfide reductase (DsbG) (TDSR2)
   Fused thiol:disulfide interchange protein (reduced) [cytosol] + Periplasmic disulfide isomerase/thiol-disulphide oxidase (oxidized) [periplasm] -> Fused thiol:disulfide interchange protein (oxidized) [cytosol] + Periplasmic disulfide isomerase/thiol-disulphide oxidase (reduced) [periplasm]
   Genes: ECP_4380 and ECP_0637

263. D-ribose transport via ABC system (periplasm) (RIBabcpp), EC 3.6.3.17
   ATP [cytosol] + H2O [cytosol] + D-Ribose [periplasm] -> ADP [cytosol] + H+ [cytosol] + Phosphate [cytosol] + D-Ribose [cytosol]
   Genes: (ECP_4480 and ECP_4477 and ECP_4478 and ECP_4479) or (ECP_3948 and ECP_3951 and rbsC and ECP_3947) or (ECP_4330 and ECP_4331 and alsC)

264. Thiamine transport via ABC system (periplasm) (THMabcpp)
   ATP [cytosol] + H2O [cytosol] + Thiamin [periplasm] -> ADP [cytosol] + H+ [cytosol] + Phosphate [cytosol] + Thiamin [cytosol]
   Genes: ECP_0071 and ECP_0070 and ECP_0069

265. L-tyrosine reversible transport via proton symport (periplasm) (TYRt2rpp)
   H+ [periplasm] + L-Tyrosine [periplasm] <-> H+ [cytosol] + L-Tyrosine [cytosol]
   Genes: ECP_1472 or ECP_1850 or ECP_0112 or ECP_0607

266. Thymine transport out via proton antiport (periplasm) (THYMt3pp)
   H+ [periplasm] + Thymine [cytosol] -> H+ [cytosol] + Thymine [periplasm]

267. L-rhamnose transport via proton symport (periplasm) (RMNtpp)
   H+ [periplasm] + L-Rhamnose [periplasm] -> H+ [cytosol] + L-Rhamnose [cytosol]
   Genes: ECP_4117

268. Trehalose transport via PEP:Pyr PTS (periplasm) (TREptspp), EC 2.7.1.69
   Phosphoenolpyruvate [cytosol] + Trehalose [periplasm] -> Pyruvate [cytosol] + Alpha,alpha'-Trehalose 6-phosphate [cytosol]
   Genes: ECP_2441 and ECP_2439 and ECP_2440 and ECP_4489

269. L-tryptophan reversible transport via proton symport (periplasm) (TRPt2rpp)
   H+ [periplasm] + L-Tryptophan [periplasm] <-> H+ [cytosol] + L-Tryptophan [cytosol]
   Genes: ECP_3249 or ECP_3909 or ECP_1472 or ECP_0112

270. Uracil transport in via proton symport (periplasm) (URAt2pp_copy1)
   H+ [periplasm] + Uracil [periplasm] -> H+ [cytosol] + Uracil [cytosol]
   Genes: ECP_2499

271. Uracil transport in via proton symport (periplasm) (URAt2pp_copy2)
   H+ [periplasm] + Uracil [periplasm] <-> H+ [cytosol] + Uracil [cytosol]
   Genes: ECP_1005

272. Urea transport via facilitate diffusion (periplasm) (UREAtpp)
   Urea [periplasm] <-> Urea [cytosol]
   Genes: ECP_4136

273. Uridine transport in via proton symport (periplasm) (URIt2pp_copy1)
   H+ [periplasm] + Uridine [periplasm] -> H+ [cytosol] + Uridine [cytosol]
   Genes: ECP_2418 or ECP_2958

274. Uridine transport in via proton symport (periplasm) (URIt2pp_copy2)
   H+ [periplasm] + Uridine [periplasm] <-> H+ [cytosol] + Uridine [cytosol]
   Genes: ECP_2429

275. L-valine transport via ABC system (periplasm) (VALabcpp)
   ATP [cytosol] + H2O [cytosol] + L-Valine [periplasm] -> ADP [cytosol] + H+ [cytosol] + Phosphate [cytosol] + L-Valine [cytosol]
   Genes: ECP_3547 and ECP_3548 and ECP_3550 and ECP_3553 and ECP_3549

276. L-valine reversible transport via proton symport (periplasm) (VALt2rpp)
   H+ [periplasm] + L-Valine [periplasm] <-> H+ [cytosol] + L-Valine [cytosol]
   Genes: ECP_0460 or (ECP_2648 and ECP_2647)

277. Xanthine transport in via proton symport (periplasm) (XANt2pp)
   H+ [periplasm] + Xanthine [periplasm] -> H+ [cytosol] + Xanthine [cytosol]
   Genes: ECP_3752 or ECP_2876

278. Xanthine reversible transport (periplasm) (XANtpp)
   Xanthine [periplasm] <-> Xanthine [cytosol]

279. Xanthosine transport via proton symport (periplasm) (XTSNt2rpp)
   H+ [periplasm] + Xanthosine [periplasm] <-> H+ [cytosol] + Xanthosine [cytosol]
   Genes: ECP_2429

280. L-xylulose transport in via proton symport (periplasm) (XYLUt2pp)
   H+ [periplasm] + L-Xylulose [periplasm] -> H+ [cytosol] + L-Xylulose [cytosol]
   Genes: ECP_3682 and ECP_3683 and ECP_3684

281. D-xylose transport via ABC system (periplasm) (XYLabcpp)
   ATP [cytosol] + H2O [cytosol] + D-Xylose [periplasm] -> ADP [cytosol] + H+ [cytosol] + Phosphate [cytosol] + D-Xylose [cytosol]
   Genes: ECP_3669 and ECP_3670 and ECP_3671

282. 4-hydroxy-L-threonine transport (4HTHRtrpp)
   4-Hydroxy-L-threonine [periplasm] + H+ [periplasm] <-> 4-Hydroxy-L-threonine [cytosol] + H+ [cytosol]
   Genes: ECP_3209

283. 1-deoxy-d-xyluose transport (DXYLUDtpp)
   1-deoxy-D-xylulose [periplasm] + H+ [periplasm] -> 1-deoxy-D-xylulose [cytosol] + H+ [cytosol]

284. N-Acetyl-D-galactosamine transport via PEP:Pyr PTS  (periplasm) (ACGALptspp)
   N-Acetyl-D-galactosamine [periplasm] + Phosphoenolpyruvate [cytosol] -> N Acetyl D galactosamine 6 phosphate [cytosol] + Pyruvate [cytosol]
   Genes: ECP_3223 and ECP_3224 and ECP_3225 and ECP_3226 and ECP_3227

285. Lysine/Cadaverine antiporter (periplasm) (CADVtpp)
   1,5-Diaminopentane [cytosol] + H+ [periplasm] + L-Lysine [periplasm] -> 1,5-Diaminopentane [periplasm] + H+ [cytosol] + L-Lysine [cytosol]
   Genes: ECP_4376

286. L-lysine transport out via proton antiport (cytoplasm to periplasm) (LYSt3pp)
   H+ [periplasm] + L-Lysine [cytosol] -> H+ [cytosol] + L-Lysine [periplasm]
   Genes: ECP_2912

287. L-lysine transport via ABC system (periplasm) (LYSabcpp), EC 3.6.3.21
   ATP [cytosol] + H2O [cytosol] + L-Lysine [periplasm] -> ADP [cytosol] + H+ [cytosol] + L-Lysine [cytosol] + Phosphate [cytosol]
   Genes: ECP_2349 and ECP_2346 and ECP_2345 and ECP_2347

288. L-lysine transport in via proton symport (periplasm) (LYSt2pp)
   H+ [periplasm] + L-Lysine [periplasm] -> H+ [cytosol] + L-Lysine [cytosol]
   Genes: ECP_2196

289. Citrate transport out via proton antiport (periplasm) (CITt3pp)
   Citrate [cytosol] + H+ [periplasm] -> Citrate [periplasm] + H+ [cytosol]

290. Citrate transport via succinate antiport (periplasm) (CITt7pp)
   Citrate [periplasm] + Succinate [cytosol] -> Citrate [cytosol] + Succinate [periplasm]
   Genes: ECP_0643

291. Succinate transport via proton symport (2 H) (periplasm) (SUCCt2_2pp)
   2 H+ [periplasm] + Succinate [periplasm] -> 2 H+ [cytosol] + Succinate [cytosol]
   Genes: ECP_3628

292. Succinate:aspartate antiporter (periplasm) (SUCASPtpp)
   L-Aspartate [periplasm] + Succinate [cytosol] -> L-Aspartate [cytosol] + Succinate [periplasm]
   Genes: ECP_4382 or ECP_4365 or ECP_0652 Closed in the default model.

293. Succintate transport via proton symport (3 H) (periplasm) (SUCCt2_3pp)
   3 H+ [periplasm] + Succinate [periplasm] -> 3 H+ [cytosol] + Succinate [cytosol]
   Genes: ECP_4365 or ECP_4382

294. Succinate transport out via proton antiport (periplasm) (SUCCt3pp)
   H+ [periplasm] + Succinate [cytosol] -> H+ [cytosol] + Succinate [periplasm]

295. Tartrate/succinate antiporter (periplasm) (TARTRt7pp)
   Succinate [cytosol] + L-tartrate [periplasm] <-> Succinate [periplasm] + L-tartrate [cytosol]
   Genes: ECP_3153

296. Succinate:fumarate antiporter (periplasm) (SUCFUMtpp)
   Fumarate [periplasm] + Succinate [cytosol] -> Fumarate [cytosol] + Succinate [periplasm]
   Genes: ECP_4365 or ECP_0652 or ECP_4382 Closed in the default model.

297. Succinate:malate antiporter (periplasm) (SUCMALtpp)
   L-Malate [periplasm] + Succinate [cytosol] -> L-Malate [cytosol] + Succinate [periplasm]
   Genes: ECP_4382 or ECP_4365 or ECP_0652 Closed in the default model.

298. L-malate transport out via proton antiport (periplasm) (MALt3pp)
   H+ [periplasm] + L-Malate [cytosol] -> H+ [cytosol] + L-Malate [periplasm]

299. Malate transport via proton symport (2 H) (periplasm) (MALt2_2pp)
   2 H+ [periplasm] + L-Malate [periplasm] -> 2 H+ [cytosol] + L-Malate [cytosol]
   Genes: ECP_3628

300. Malate transport via proton symport (3 H) (periplasm) (MALt2_3pp)
   3 H+ [periplasm] + L-Malate [periplasm] -> 3 H+ [cytosol] + L-Malate [cytosol]
   Genes: ECP_4365 or ECP_4382

301. Succinate:D-tartrate antiporter (periplasm) (SUCTARTtpp)
   Succinate [cytosol] + D-tartrate [periplasm] -> Succinate [periplasm] + D-tartrate [cytosol]
   Genes: ECP_4365 Closed in the default model.

302. L-arabinose transport via ABC system (periplasm) (ARBabcpp), EC 3.6.3.17
   L-Arabinose [periplasm] + ATP [cytosol] + H2O [cytosol] -> ADP [cytosol] + L-Arabinose [cytosol] + H+ [cytosol] + Phosphate [cytosol]
   Genes: ECP_1842 and ECP_1841 and ECP_1840

303. L-arabinose transport via proton symport (periplasm) (ARBt2rpp)
   L-Arabinose [periplasm] + H+ [periplasm] <-> L-Arabinose [cytosol] + H+ [cytosol]
   Genes: ECP_2854

304. L-arabinose transport via proton antiport (periplasm) (ARBt3ipp)
   L-Arabinose [cytosol] + H+ [periplasm] -> L-Arabinose [periplasm] + H+ [cytosol]
   Genes: ECP_1511

305. L-cysteine export via ABC system (cytoplasm to periplasm) (CYSabc2pp), EC 3.6.3.21
   ATP [cytosol] + L-Cysteine [cytosol] + H2O [cytosol] -> ADP [cytosol] + L-Cysteine [periplasm] + H+ [cytosol] + Phosphate [cytosol]
   Genes: ECP_0900 and ECP_0901

306. L-cysteine uptake via ABC system (periplasm) (CYSabcpp), EC 3.6.3.21
   ATP [cytosol] + L-Cysteine [periplasm] + H2O [cytosol] -> ADP [cytosol] + L-Cysteine [cytosol] + H+ [cytosol] + Phosphate [cytosol]

307. L-cysteine export via facilitated transport (CYStpp)
   L-Cysteine [cytosol] -> L-Cysteine [periplasm]
   Genes: ECP_2580 or ECP_1519

308. D-carnitine transport via ABC system (periplasm) (CRNDabcpp)
   ATP [cytosol] + D-Carnitine [periplasm] + H2O [cytosol] -> ADP [cytosol] + D-Carnitine [cytosol] + H+ [cytosol] + Phosphate [cytosol]
   Genes: ECP_2643 and ECP_2644 and ECP_2645

309. D-carnitine outward transport (H+ antiport) (CRNDt2rpp)
   D-Carnitine [periplasm] + H+ [periplasm] <-> D-Carnitine [cytosol] + H+ [cytosol]
   Genes: ECP_4354

310. L-carnitine/D-carnitine antiporter (periplasm) (CRNt8pp)
   D-Carnitine [cytosol] + L-Carnitine [periplasm] -> D-Carnitine [periplasm] + L-Carnitine [cytosol]
   Genes: ECP_0040

311. Formate transport via proton symport (uptake only, periplasm) (FORt2pp)
   Formate [periplasm] + H+ [periplasm] -> Formate [cytosol] + H+ [cytosol]
   Genes: ECP_0915

312. Formate transport via diffusion (cytoplasm to periplasm) (FORtppi)
   Formate [cytosol] -> Formate [periplasm]
   Genes: ECP_0915

313. Glutathione export via ABC system (cytoplasm to periplasm) (GTHRDabc2pp)
   ATP [cytosol] + Reduced glutathione [cytosol] + H2O [cytosol] -> ADP [cytosol] + Reduced glutathione [periplasm] + H+ [cytosol] + Phosphate [cytosol]
   Genes: ECP_0900 and ECP_0901

314. Reduced glutathione via ABC system (periplasm) (GTHRDabcpp)
   ATP [cytosol] + Reduced glutathione [periplasm] + H2O [cytosol] -> ADP [cytosol] + Reduced glutathione [cytosol] + H+ [cytosol] + Phosphate [cytosol]
   Genes: ECP_0842 and ECP_0844 and ECP_0845 and ECP_0846

315. Lactose transport via proton aniport (periplasm) (LCTSt3ipp)
   H+ [periplasm] + Lactose [cytosol] -> H+ [cytosol] + Lactose [periplasm]
   Genes: ECP_2210 or ECP_1511

316. Lactose transport via proton symport (periplasm) (LCTStpp)
   H+ [periplasm] + Lactose [periplasm] <-> H+ [cytosol] + Lactose [cytosol]
   Genes: ECP_0416

317. Spermidine transport via ABC system (periplasm) (SPMDabcpp), EC 3.6.3.31
   ATP [cytosol] + H2O [cytosol] + Spermidine [periplasm] -> ADP [cytosol] + H+ [cytosol] + Phosphate [cytosol] + Spermidine [cytosol]
   Genes: (ECP_1120 and ECP_1119 and ECP_1118 and ECP_1117) or (ECP_1442 and ECP_1443 and ECP_1444 and ECP_1445)

318. Spermidine transport out via proton antiport (periplasm) (SPMDt3pp)
   H+ [periplasm] + Spermidine [cytosol] -> H+ [cytosol] + Spermidine [periplasm]
   Genes: ECP_1543 and ECP_1544

319. L-threonine transport via ABC system (periplasm) (THRabcpp)
   ATP [cytosol] + H2O [cytosol] + L-Threonine [periplasm] -> ADP [cytosol] + H+ [cytosol] + Phosphate [cytosol] + L-Threonine [cytosol]
   Genes: ECP_3547 and ECP_3548 and ECP_3550 and ECP_3553 and ECP_3549

320. L-threonine efflux transport via proton antiport (periplasm) (THRt2pp)
   H+ [periplasm] + L-Threonine [cytosol] -> H+ [cytosol] + L-Threonine [periplasm]
   Genes: ECP_0827 or ECP_4017

321. L-threonine reversible transport via proton symport (periplasm) (THRt2rpp)
   H+ [periplasm] + L-Threonine [periplasm] <-> H+ [cytosol] + L-Threonine [cytosol]
   Genes: ECP_3209

322. L-threonine  via sodium symport (periplasm) (THRt4pp)
   Sodium [periplasm] + L-Threonine [periplasm] -> Sodium [cytosol] + L-Threonine [cytosol]
   Genes: ECP_3180

323. D-arabinose transport via proton symport (periplasm) (DARBt2rpp)
   D Arabinose [periplasm] + H+ [periplasm] <-> D Arabinose [cytosol] + H+ [cytosol]
   Genes: ECP_2854

324. D-arabinose transport via proton antiport (periplasm) (DARBt3ipp)
   D Arabinose [cytosol] + H+ [periplasm] -> D Arabinose [periplasm] + H+ [cytosol]
   Genes: ECP_1511

325. D-arabinose transport via ABC system (periplasm) (DARBabcpp)
   D Arabinose [periplasm] + ATP [cytosol] + H2O [cytosol] -> ADP [cytosol] + D Arabinose [cytosol] + H+ [cytosol] + Phosphate [cytosol]
   Genes: ECP_1842 and ECP_1841 and ECP_1840